Caption: Biosynthetic logic of FR-900098. (A) Primary metabolic pathway for FR-900098 biosynthesis. (B) The biosynthetic pathway of FR-900098 [98,102]. Abbreviations: Glucose-6-phosphate (G6P), pyruvate kinase (PykFA), phosphoenolpyruvate carboxylase (Ppc), phosphoenolpyruvatesynthase (Pps), pyruvate (Pyr), oxaloacetate (OAA), acetyl-CoA (AcCoA), tricarboxylic acid (TCA), phosphonopyruvate (PnPy), 2-phosphonomethylmalate (2-PnMM), 3-phosphonomethylmalate (3-PnMM), 2-oxo-4-phosphonobutyrate (2-OPnB), 2-amino-4-phosphonobutyrate (2APn), cytidine-5′-monophosphate (CMP), CMP-5′-3-aminopropylphosphonate (CMP-5′-3APn), CMP-5′-N-hydroxy-3-aminopropylphosphonate (CMP-5′-H3APn)
Paper: From Discovery to Manufacturing: A Quantitative Review of Phosphonates and Strategies for High-Titer Production. Xinping Zhong, et al. Microorganisms. 2026 Jun;14(6). PMC13302981, F5
Pathway figure: Biosynthetic logic of FR-900098
